Molybdopterin biosynthesis in Pseudomonas syringae pv. syringae (strain B728a)

Class: Cofactor biosynthesis

Member: GTP 3',8-cyclase, gene moaA (Psyr_2327), UniProt Q4ZU05, EC 4.1.99.22
  GTP + AH2 + S-adenosyl-L-methionine = (8S)-3',8-cyclo-7,8-dihydroguanosine 5'-triphosphate + 5'-deoxyadenosine + L-methionine + A + H(+) [RHEA:49576]
  Cofactors: [4Fe-4S] cluster
  Evidence for the pathway: by sequence model
Member: Cyclic pyranopterin monophosphate synthase, gene moaC (Psyr_1067), UniProt Q4ZXJ9, EC 4.6.1.17
  (8S)-3',8-cyclo-7,8-dihydroguanosine 5'-triphosphate = cyclic pyranopterin phosphate + diphosphate [RHEA:49580]
  Evidence for the pathway: by sequence model
